AMBRA1 (Homo sapiens): relations recorded in PhosphoSitePlus

AMBRA1 has its phosphorylation controlled by CHUK [PMID 30217973, 38424148]; MTOR [PMID 23186163, 23312004, 23524951, 25159151, 25499913, 36476874]; ULK1 [PMID 20921139, 21712546, 23186163, 26118643].